MNXR167356: reaction in the MetaNetX namespace

Reaction: dodecanoyl-CoA + 1',3'-bis-[1-acyl-sn-glycero-3-phospho]-glycerol = 1'-[1-acyl-2-dodecanoyl-sn-glycero-3-phospho],3'-[1-acyl,2-hydroxy-sn-glycero-3-phospho]-glycerol + CoA
Mass and charge balanced.
Compounds:
- dodecanoyl-CoA (MNXM1092909; chebi:57375), C33H54N7O17P3S, charge -4, SMILES CCCCCCCCCCCC(=O)SCCNC(=O)CCNC(=O)[C@H](O)C(C)(C)COP(=O)([O-])OP(=O)([O-])OC[C@H]1O[C@@H](N2C=NC3=C2N=CN=C3N)[C@H](O)[C@@H]1OP(=O)([O-])[O-]
- 1',3'-bis-[1-acyl-sn-glycero-3-phospho]-glycerol (MNXM1621; chebi:75137), C11H18O15P2*2, charge -2, SMILES [*]C(=O)OC[C@@H](O)COP(=O)([O-])OCC(O)COP(=O)([O-])OC[C@H](O)COC([*])=O
- 1'-[1-acyl-2-dodecanoyl-sn-glycero-3-phospho],3'-[1-acyl,2-hydroxy-sn-glycero-3-phospho]-glycerol (MNXM146734; chebi:75201), C23H40O16P2*2, charge -2, SMILES [*]C(=O)OC[C@@H](O)COP(=O)([O-])OCC(O)COP(=O)([O-])OC[C@@H](COC([*])=O)OC(=O)CCCCCCCCCCC
- CoA (MNXM727276; chebi:57287), C21H32N7O16P3S, charge -4, SMILES CC(C)(COP(=O)([O-])OP(=O)([O-])OC[C@H]1O[C@@H](N2C=NC3=C2N=CN=C3N)[C@H](O)[C@@H]1OP(=O)([O-])[O-])[C@@H](O)C(=O)NCCC(=O)NCCS

The same reaction in each source database:
- Rhea 37683: 1',3'-bis-[1-acyl-sn-glycero-3-phospho]-glycerol + dodecanoyl-CoA = 1'-[1-acyl-2-dodecanoyl-sn-glycero-3-phospho],3'-[1-acyl,2-hydroxy-sn-glycero-3-phospho]-glycerol + CoA
